Peptidyl-diphthamide biosynthesis in Lodderomyces elongisporus (strain ATCC 11503 / CBS 2605 / JCM 1781 / NBRC 1676 / NRRL YB-4239) (Yeast) (Saccharomyces elongisporus)

Class: Protein modification

Member: NADH-cytochrome b5 reductase 1, gene CBR1, UniProt A5E7U2, EC 1.6.2.2
  2 Fe(III)-[cytochrome b5] + NADH = 2 Fe(II)-[cytochrome b5] + NAD(+) + H(+) [RHEA:46680]
  2 Fe(3+)-[Dph3] + NADH => 2 Fe(2+)-[Dph3] + NAD(+) + H(+) [RHEA:71231]
  Cofactors: FAD
  Location: Mitochondrion outer membrane; Single-pass membrane protein
  Function: NADH-dependent reductase for DPH3 and cytochrome b5. Required for the first step of diphthamide biosynthesis, a post-translational modification of histidine which occurs in elongation factor 2. DPH1 and DPH2 transfer a 3-amino-3-carboxypropyl (ACP) group from S-adenosyl-L-methionine (SAM) to a histidine residue, the reaction is assisted by a reduction system comprising DPH3 and a NADH-dependent reductase, predominantly CBR1. By reducing DPH3, also involved in the formation of the tRNA wobble base modification mcm5s 2U (5-methoxycarbonylmethyl-2-thiouridine), mediated by the elongator complex. The cytochrome b5/NADH cytochrome b5 reductase electron transfer system supports the catalytic activity of several sterol biosynthetic enzymes.
  Evidence for the pathway: by similarity
